A KEGG ortholog group

[Functional classification]
  KEGG Orthology (KO) > Brite Hierarchies > Protein families: metabolism > Glycosyltransferases
  Glycosyltransferases > Polysaccharide > Structural polysaccharide

This ortholog is beta-1,6-galactosyltransferase.
KEGG ortholog K20856
Symbol: GALT31A, B3GALT6
EC: 2.4.1.-

[Genes in model organisms]
  Arabidopsis thaliana (thale cress): AT1G32930
  Oryza sativa japonica (Japanese rice): 4344520

[Cross-references]
  GO: 0008378
  CAZy: GT31

[References]
  Geshi N et al. A galactosyltransferase acting on arabinogalactan protein glycans is essential for embryo development in Arabidopsis. Plant J 76:128-37 (2013) PMID:23837821
